# EPILEPSY, FAMILIAL ADULT MYOCLONIC, 1
Organism: Homo sapiens
Source: DisGeNet, disease

Members (3):
- ADRA2B, CNTN2, CTNND2